3-[(2E,4E,8S,10E,12Z)-4,8-dimethyltetradeca-2,4,10,12-tetraenoyl]-4-hydroxy-5-(4-hydroxyphenyl)-1,2-dihydropyridin-2-one (cpd39016) in ModelSEED biochemistry

formula C27H30NO4, charge -1; SMILES C/C=C\C=C\C[C@@H](C)CC/C=C(C)/C=C/C(=O)c1c(O)[n-]cc(-c2ccc(O)cc2)c1=O; InChIKey HOXWRMDXXHQDJB-BQACNKTJSA-M

ChEBI 155889

Formed in:
- O2 + (3E,5S)-3-[(2E,4E,8S,10E,12Z)-1-hydroxy-4,8-dimethyltetradeca-2,4,10,12-tetraen-1-ylidene]-5-[(4-hydroxyphenyl)methyl]pyrrolidine-2,4-dione + reduced [NADPH--hemoprotein reductase] <=> 2 H2O + 3-[(2E,4E,8S,10E,12Z)-4,8-dimethyltetradeca-2,4,10,12-tetraenoyl]-4-hydroxy-5-(4-hydroxyphenyl)-1,2-dihydropyridin-2-one + oxidized [NADPH--hemoprotein reductase] (rxn55713)
Consumed in:
- 3-[(2E,4E,8S,10E,12Z)-4,8-dimethyltetradeca-2,4,10,12-tetraenoyl]-4-hydroxy-5-(4-hydroxyphenyl)-1,2-dihydropyridin-2-one => 8-epi-ilicicolin H (rxn55714)
- 3-[(2E,4E,8S,10E,12Z)-4,8-dimethyltetradeca-2,4,10,12-tetraenoyl]-4-hydroxy-5-(4-hydroxyphenyl)-1,2-dihydropyridin-2-one => ilicicolin H (rxn55717)